NLGN1: pathway-derived functional interactions
Reactome functional interaction network. Organism: Homo sapiens.

NLGN1 is functionally linked, without direction, to [same complex, shared input] CASK, DBNL, DLG2, DLG3, DLG4, DLGAP1, DLGAP2, DLGAP3, DLGAP4, EPB41, EPB41L2, EPB41L3, EPB41L5, GRM1, GRM5, HOMER1, HOMER2, HOMER3, NRXN1, NRXN2, NRXN3, SHANK1, SHANK2, SHANK3.